Organism: Treponema denticola (strain ATCC 35405 / DSM 14222 / CIP 103919 / JCM 8153 / KCTC 15104)

Sub-pathway: carbamoyl phosphate from L-arginine
Step 1 of 2: Arginine deiminase, gene arcA (TDE_0451), UniProt Q73QJ2, EC 3.5.3.6
  L-arginine + H2O = L-citrulline + NH4(+) [RHEA:19597]
  Location: Cytoplasm
  Evidence for the pathway: by sequence model
Step 2 of 2: Ornithine carbamoyltransferase, catabolic, gene arcB (TDE_0929), UniProt Q73P70, EC 2.1.3.3
  carbamoyl phosphate + L-ornithine = L-citrulline + phosphate + H(+) [RHEA:19513]
  Location: Cytoplasm
  Evidence for the pathway: by sequence model

Pathway: L-arginine degradation via ADI pathway (amino-acid degradation) in Treponema denticola (strain ATCC 35405 / DSM 14222 / CIP 103919 / JCM 8153 / KCTC 15104).
